Class: protein

Ligands:
ligustilide (inhibitor, inhibition; pKd 5.2; human)

Target: mesenchyme homeobox 1
Family: Homeobox TFs
Genes: human Meox1|MEOX1; rat Meox1